xanthommatin biosynthesis

Organisms with evidence: not recorded in this copy
Source: MetaCyc
The source copy stores no step order; order and directions below are inferred from shared metabolites.

Identifier: PWY-8249
Pathway class: Other Biosynthesis
Expected taxonomic range: Cephalopoda; Arthropoda

Steps:
1. 2 3-hydroxy-L-kynurenine + 3 hydrogen peroxide => uncyclized xanthommatin + 6 H2O (EC 1.11.1.7; RXN-22274)
   enzyme: 3-hydroxykynurenine peroxidase, gene not recorded
2. uncyclized xanthommatin + an oxidized unknown electron carrier => xanthommatin + ammonia + 2 H+ + a reduced unknown electron carrier (RXN-22275)
   no enzyme is linked to this step in the database
3. xanthommatin + H+ => decarboxylated xanthommatin + CO2 (RXN-22278)
   no enzyme is linked to this step in the database
4. H+ + NADH + xanthommatin => NAD+ + 5,12-dihydroxanthommatin (EC 1.3.1.41; XANTHOMMATIN-REDUCTASE-RXN)
   enzyme: xanthommatin reductase, gene not recorded
   follows step 2
